Enzyme: norajmaline N-methyltransferase
EC 2.1.1.392
Also called: NNMT (gene name)

## Reactions in KEGG
- Norajmaline + S-Adenosyl-L-methionine <=> Ajmaline + S-Adenosyl-L-homocysteine (R05881)

## Pathways
- Indole alkaloid biosynthesis (map00901)
- Metabolic pathways (map01100)
- Biosynthesis of secondary metabolites (map01110)

## Orthologs
- norajmaline N-methyltransferase (NNMT, K27779)
